Organism: Homo sapiens
Category: Metabolite Pathway / Drug Action

## Description
Azelastine is a second-generation H1-antihistamine. H1-antihistamines interfere with the agonist action of histamine at the H1 receptor and are administered to attenuate inflammatory process in order to treat conditions such as allergic rhinitis, allergic conjunctivitis, and urticaria. Reducing the activity of the NF-κB immune response transcription factor through the phospholipase C and the phosphatidylinositol (PIP2) signalling pathways also decreases antigen presentation and the expression of pro-inflammatory cytokines, cell adhesion molecules, and chemotactic factors. Furthermore, lowering calcium ion concentration leads to increased mast cell stability which reduces further histamine release. First-generation antihistamines readily cross the blood-brain barrier and cause sedation and other adverse central nervous system (CNS) effects (e.g. nervousness and insomnia). Second-generation antihistamines are more selective for H1-receptors of the peripheral nervous system (PNS) and do not cross the blood-brain barrier. Consequently, these newer drugs elicit fewer adverse drug reactions.

## Proteins
Gβ (GNB1, P62873); Protein kinase C beta type (PRKCB, P05771); Inositol 1,4,5-trisphosphate receptor type 1 (ITPR1, Q14643); Guanine nucleotide-binding protein G(q) subunit alpha (GNAQ, P50148); 1-phosphatidylinositol 4,5-bisphosphate phosphodiesterase beta-1 (PLCB1, Q9NQ66); Gγ (GNG2, P59768); Nuclear factor NF-kappa-B p105 subunit (NFKB1, P19838); Histamine H1 receptor (HRH1, P35367)

## Metabolites
1,2-diacyl-sn-glycerol; Azelastine; Calcium; Guanosine diphosphate; Guanosine triphosphate; Histamine; Inositol 1,4,5-trisphosphate; Water; phosphatidylinositol 4,5-bisphosphate

## Steps
1. Transport: Calcium [Endoplasmic Reticulum] => Calcium [Cytoplasm]; transporter: Inositol 1,4,5-trisphosphate receptor type 1 (ITPR1)
2. Histamine H1 receptor (Homo sapiens)_Gαq (Homo sapiens)_Guanosine diphosphate_Gβγ (Homo sapiens) (HRH1, GNAQ, GNB1, GNG2) => Histamine_Histamine H1 receptor (Homo sapiens) (HRH1) + Guanosine triphosphate_Gαq (Homo sapiens) (GNAQ) + Gβγ (GNB1, GNG2); in Cell Membrane
3. Water + phosphatidylinositol 4,5-bisphosphate => 1,2-diacyl-sn-glycerol + Inositol 1,4,5-trisphosphate; catalysed by 1-phosphatidylinositol 4,5-bisphosphate phosphodiesterase beta-1 (PLCB1); in Cell Membrane

## Regulation
[Guanosine triphosphate:Gαq] activates (+) Phospholipase C, beta 1
Histamine activates (+) [Histamine H1 receptor:Gαq:Guanosine diphosphate:Gβγ]
1,2-Diacyl-sn-glycerol activates (+) protein kinase C beta
Inositol 1,4,5-trisphosphate activates (+) Inositol 1,4,5-trisphosphate receptor type 1 (ITPR1)
protein kinase C beta activates (+) Nuclear factor NF-kappa-B p105 subunit (NFKB1)
Calcium activates (+) protein kinase C beta
Azelastine inhibits (-) [Histamine:Histamine H1 receptor]

## Linked pathways
Mast Cells Release Histamine via Histamine

## References
PMID 22035879, PMID 7913608, PMID 2174351, PMID 11118617, PMID 10760467, PMID 9628581, PMID 27108799, PMID 3095147, PMID 16710414, PMID 10833460, PMID 17974005

Pathway: Azelastine H1-Antihistamine Action (SMP0060741, PW061691)